An enzyme class
Reactions measured:
- H2O + trans-Dec-2-enoyl-CoA <-> (3R)-Hydroxydecanoyl-CoA

EC 4.2.1.107, 3alpha,7alpha,12alpha-trihydroxy-5beta-cholest-24-enoyl-CoA hydratase (SABIO-RK enzyme)
Other names: (24R,25R)-3alpha,7alpha,12alpha,24-tetrahydroxy-5beta-cholestanoyl-CoA hydro-lyase [(24E)-3alpha,7alpha,12alpha-trihydroxy-5beta-cholest-24-enoyl-CoA-forming]; 46 kDa hydratase 2; (24R,25R)-3alpha,7alpha,12alpha,24-tetrahydroxy-5beta-cholestanoyl-CoA hydro-lyase
Class: Lyases > Carbon-oxygen lyases > Hydro-lyases